(L-arginyl)adenylate (cpd35406) in ModelSEED biochemistry

formula C16H27N9O8P, charge 1, mass 504.419; SMILES NC(=[NH2+])NCCC[C@H]([NH3+])C(=O)OP(=O)([O-])OC[C@H]1O[C@@H](n2cnc3c(N)ncnc32)[C@H](O)[C@@H]1O; InChIKey AJYPLWAQPDERQG-TWBCTODHSA-O

Synonyms: L-arginyl-AMP; L-arginyl-adenylate

MetaCyc CPD-21008; ChEBI 144944

Formed in:
- ATP + L-Arginine + H+ => PPi + (L-arginyl)adenylate (rxn48081)
Consumed in:
- ACP + (L-arginyl)adenylate <=> AMP + H+ + L-arginyl-arginyl-carrier-proteins (rxn47203)
- (L-arginyl)adenylate + holo-[peptidyl-carrier protein] <=> AMP + H+ + L-arginyl-[peptidyl-carrier protein] (rxn55268)